Curated chemical-gene interactions, Comparative Toxicogenomics Database
Organism: Homo sapiens

Effects on cell and tissue processes:
- the compound affects cellular calcium ion homeostasis, in Mesencephalon, Cell Line (PMID 33778899)
- the compound affects cellular calcium ion homeostasis, in Neurons, Cell Line (PMID 33778899)
- acetamiprid inhibits the reaction [the compound affects cellular calcium ion homeostasis], in Neurons, Cell Line (PMID 33778899)
- clothianidin inhibits the reaction [the compound affects cellular calcium ion homeostasis], in Neurons, Cell Line (PMID 33778899)
- imidacloprid inhibits the reaction [the compound affects cellular calcium ion homeostasis], in Neurons, Cell Line (PMID 33778899)
- Mecamylamine inhibits the reaction [the compound affects cellular calcium ion homeostasis], in Mesencephalon, Cell Line (PMID 33778899)
- thiacloprid inhibits the reaction [the compound affects cellular calcium ion homeostasis], in Neurons, Cell Line (PMID 33778899)
- Tubocurarine inhibits the reaction [the compound affects cellular calcium ion homeostasis], in Mesencephalon, Cell Line (PMID 33778899)
- the compound results in increased positive regulation of cytosolic calcium ion concentration, in Embryo, Mammalian, Neural Stem Cells, Cell Line (PMID 34628512)
- desnitroimidacloprid inhibits the reaction [the compound results in increased positive regulation of cytosolic calcium ion concentration], in Embryo, Mammalian, Neural Stem Cells, Cell Line (PMID 34628512)

Compound: 5-(2-azetidinylmethoxy)-2-chloropyridine (MeSH C109763)
